Pathway figure: Ether lipid synthetic pathway
Paper: Peroxisomes as Cellular Adaptors to Metabolic and Environmental Stress. Anyuan He, et al. Trends Cell Biol. ;31(8):656-670. PMC8566112, F6
Automatic matches of the figure's words to Homo sapiens gene names (unchecked): FAR2, FAR1, AGPS, GNPAT, DHRS7B, LPA
Automatic matches of the figure's words to Mus musculus gene names (unchecked): Far2, Far1, Agps, Gnpat, Dhrs7b, ti

Caption: The initial steps of ether lipid synthesis take place in peroxisomes, generating 1-O-alkyl glycerol-3-phosphate (AGP), a precursor of ether lipids. The subsequent steps take place in the ER. Peroxisomes can also generate lysophophatidic acid (LPA), a precursor of conventional diacylphospholipids.
